sterol O-acyltransferase
KEGG ortholog K00637
Symbol: SOAT
EC: 2.3.1.26

## Reactions catalysed
- Acyl-CoA + Cholesterol <=> CoA + Cholesterol ester (R01461)

## Pathways
- Steroid biosynthesis (map00100)
- Cholesterol metabolism (map04979)

## Functional classification
- Enzymes > 2. Transferases > 2.3  Acyltransferases > 2.3.1  Transferring groups other than aminoacyl groups > 2.3.1.26  sterol O-acyltransferase

## Genes in model organisms
- Homo sapiens (human): SOAT1, SOAT2
- Mus musculus (house mouse): Soat1, Soat2
- Drosophila melanogaster (fruit fly): CG8112
- Caenorhabditis elegans (nematode): mboa-1
- Saccharomyces cerevisiae (budding yeast): ARE1, ARE2
- Rattus norvegicus (rat): Soat2, Soat1
- Danio rerio (zebrafish): soat1, soat2
- Schizosaccharomyces pombe (fission yeast): are2, are1

## Cross-references
- GO: 0004772 0017066

## References
- Chang CC et al. Molecular cloning and functional expression of human acyl-coenzyme A:cholesterol acyltransferase cDNA in mutant Chinese hamster ovary cells. J Biol Chem 268:20747-55 (1993) PMID:8407899
